# Alpha-conotoxin ImI (UniProt P50983, HMDBP12435); also called Alpha-CTx ImI

Organism: Conus imperialis
Specific function: Alpha-conotoxins act on postsynaptic membranes, they bind to the nicotinic acetylcholine receptors (nAChR) and thus inhibit them. This toxin blocks neuronal alpha-3-beta-2/CHRNA3-CHRNB2 (human and rat), alpha-7/CHRNA7 (human and rat), and alpha-3-beta-4/CHRNA3-CHRNB4 (human) nAChRs (PubMed:8206995, PubMed:15609996, PubMed:19131337). Acts voltage-independently (PubMed:15609996). Competes with alpha-bungarotoxin for binding to the receptor (PubMed:12384509, PubMed:15609996). Binds to a different site than alpha-conotoxin ImII (PubMed:15609996). Is highly active against the neuromuscular receptor in frog (PubMed:8206995). Also exhibits inhibition of D.melanogaster alpha-7 nAChRs (PubMed:25466886).

## Associated metabolites
alpha-Bungarotoxin

## Gene Ontology
Cellular component: extracellular region; host cell postsynaptic membrane
Molecular function: toxin activity

## References
PMID 12384509, PMID 15609996, PMID 8206995, PMID 7651351, PMID 18189422, PMID 19131337, PMID 22891240, PMID 25466886, PMID 10350614, PMID 10050774, PMID 10431825, PMID 10395477, PMID 11124036